Organism: Arabidopsis thaliana
Assembly: Heterotetramer

Components:
myo-inositol hexakisphosphate (CHEBI:17401), 1 copy
zinc(2+) (CHEBI:29105), 3 copies
TIR1 (Protein TRANSPORT INHIBITOR RESPONSE 1, UniProt Q570C0), 1 copy
ASK4 (SKP1-like protein 4, UniProt Q9LNT9), 1 copy
RBX1B (RING-box protein 1b, UniProt Q9M2B0), 1 copy
CUL2 (Cullin-2, UniProt Q9SRZ0), 1 copy

Ligands: indole-3-acetic acid (IAA) (CHEBI:16411)
EC: 2.3.2.27
Evidence: biological system reconstruction evidence based on inference from background scientific knowledge used in manual assertion (ECO:0005547)
References: PMID 21554755, PMID 17410169

Complex: SCF(TIR1) ubiquitin ligase complex, variant CUL2-RBX1B-ASK4
Complex Portal accession: CPX-1581
Also called: CRL1 complex; Cullin-RING Ligase 1 complex; Cullin-RING ubiquitin Ligase 1 complex; Cullin-Really Interesting New Gene E3 Ligase 1; Cullin-RING E3 ubiquitin ligase 1; SCF-TIR1 ubiquitin-ligase complex

SCF-TIR1 is a member of the SCF (Skp1-Cullin-F-box) E3 ubiquitin ligase family, which catalyse the last step of ubiquitination cascade, promoting transfer of ubiquitin from an E2 enzyme to form a covalent bond with a substrate lysine. It perceives auxin signal and degrades Aux/IAA transcription repressors.

Properties: CUL2 is elongated and functions as a scaffold in the complex. ASK4 binds to the N-terminal region of CUL2 and acts as an adapter recruiting the F-box protein TIR1 which binds to indole-3-acetic acid (IAA) and the substrate, Aux/IAA transcription repressors. RBX1B binds to the C-terminal cullin-homology domain of CUL2 and recruits E2 enzyme. The leucine-rich repeat domain of TIR1 contains an inositol hexakisphosphate co-factor and recognizes auxin and the Aux/IAA polypeptide substrate through a single surface pocket. Anchored to the base of the TIR1 pocket, auxin binds to a partially promiscuous site. Docked on top of auxin, the Aux/IAA substrate peptide occupies the rest of the TIR1 pocket and completely encloses the hormone-binding site. By filling in a hydrophobic cavity at the protein interface, auxin enhances the TIR1-substrate interactions by acting as a molecular glue.

Gene Ontology: response to auxin (GO:0009733); SCF ubiquitin ligase complex (GO:0019005); auxin-activated signaling pathway (GO:0009734)